Parasite invasion ligands and human erythrocyte receptors

Organism: Plasmodium falciparum 3D7
Source: Malaria Parasite Metabolic Pathways (MPMP)

Category: Cell-Cell Interactions > Invasion

Proteins in the map:
- EBA-140: PF3D7_1301600 (erythrocyte binding antigen-140)
- EBA-175: PF3D7_0731500 (erythrocyte binding antigen-175)
- EBA-181: PF3D7_0102500 (erythrocyte binding antigen-181)
- EBL-1: PF3D7_1371600 (erythrocyte binding like protein 1, pseudogene)
- MTRAP: PF3D7_1028700 (merozoite TRAP-like protein)
- Rh1: PF3D7_0402300 (reticulocyte binding protein homologue 1 normocyte binding protein 1)
- Rh2a: PF3D7_1335400 (reticulocyte binding protein 2 homologue a)
- Rh2b: PF3D7_1335300 (reticulocyte binding protein 2 homologue b, ALKBH5)
- Rh4: PF3D7_0424200 (reticulocyte binding protein homologue 4)
- Rh5: PF3D7_0424100 (reticulocyte binding protein homologue 5)
